Pathway figure: NSAIDs and Cancer Resolution: New Paradigms beyond Cyclooxygenase
Paper: NSAIDs and Cancer Resolution: New Paradigms beyond Cyclooxygenase. Oluwafunke R. Kolawole, et al. Int J Mol Sci. 2022 Feb;23(3):1432. PMC8836048, F1
Text mining of the figure suggests these Homo sapiens genes: PTGDR2, PTGER1, PTGER4, PTGS1, PTGDS, HPGDS, PLA2G1B, PLA2G2A, PLA2G6, PLA2G3, PLA2G5, PLA2G7, PLA2G10, PLA2G12A, PLA2G12B, PLA2G2C, PLA2G2D, PLA2G2E, PLA2G2F, PLA2G4A, PLA2G4C, PLA2G4D, HSPG2, PLCE1, PLCZ1, PLCB1, PLCB2, PLCB3, PLCB4, PLCD1, PLCD3, PLCD4, PLCG1, PLCG2, GPLD1, PLD1, PLD2, PLD3, PLD4, PLD5, PLD6, PTGER2, SPAG11B, PTGER3, PTGS2

Caption: Overview of the cyclooxygenase pathway. Arachidonic acid, the substrate of the cyclooxygenase, (COX) biosynthetic pathways, is derived from diet or synthesized from linoleic acid and is released from membrane phospholipids through a series of reactions requiring phospholipases. The enzyme prostaglandin H2 synthase catalyzes the committed step. It exhibits two catalytic activities, cyclooxygenase and peroxidase. The enzyme expressing both activities is referred to as COX. There are two isoforms of PGH2 synthase, designated COX-1 and COX-2. The cyclooxygenase component of PGH2 synthase, produces the unstable intermediate PGG2, which is rapidly converted to PGH2 by the peroxidase activity of PGH2 synthase; this requires 2 equivalents of GSH. Specific isomerases convert PGH2 to various PGs and TxA2. Steroids have powerful anti-inflammatory properties because they inhibit phospholipases, thus limiting the bioavailability of arachidonic acid. Abbreviations: prostaglandin H2 synthase, PGH2 synthase; prostaglandin G2, PGG2; prostaglandin H2, PGH2; phospholipases A2, C, and D, PLA2, PLC, PLD; glutathione, GSH; prostaglandins (respective receptors), PGE2 (EP1-4), PGF2α (FP), PGD2 (DP, CRTH2); prostacyclin, PGI2 (IP); thromboxane A2, TxA2 (TP).
